Pathway figure: Effects of the Wnt/Beta-catenin signaling pathway on the in vitro differentiation of rat BMSCs into leydig cells
Paper: The effects of the Wnt/β-catenin signaling pathway on the in vitro differentiation of rat BMSCs into leydig cells. Pengyu Yan, et al. Sci Rep. 2025;15(NA). PMC11707357, F1
Text mining of the figure suggests these Homo sapiens genes: WNT1, WNT2, WNT2B, WNT3, WNT3A, WNT4, WNT6, WNT7A, WNT7B, WNT8A, WNT8B, WNT9A, WNT9B, WNT10A, WNT10B, WNT11, WNT16, WNT5A, WNT5B, RPSA, LRP1, PTPRA, MVP, FZD1, FZD10, FZD2, FZD3, FZD4, FZD5, FZD6, FZD7, FZD8, FZD9, GSK3A, GSK3B, AXIN1, AXIN2, APC, PROC, CSNK1A1, CTNNB1, HNF4A

Caption: Schematic diagram of the mechanism of Wnt/β-catenin signaling pathway and the targets of CHIR-99,021 and LGK-974
